Bongkrekic Acid
Mus musculus, Comparative Toxicogenomics Database, MeSH D001865

Bongkrekic Acid results in increased activity of protein:
- P2rx1, Padi4 (PMID 34019862)

Effects on cell and tissue processes:
- Bongkrekic Acid inhibits the reaction [Nitric Oxide results in increased apoptotic DNA fragmentation], in Thymocytes (PMID 9237665)
- Bongkrekic Acid results in decreased ATP generation from ADP, in RAW 264.7 Cells (PMID 26358042)
- Bongkrekic Acid results in decreased ATP generation from ADP, in Macrophages, Cells, Cultured (PMID 26358042)
- Lipopolysaccharides inhibits the reaction [Bongkrekic Acid results in decreased ATP generation from ADP], in RAW 264.7 Cells (PMID 26358042)
- Lipopolysaccharides inhibits the reaction [Bongkrekic Acid results in decreased ATP generation from ADP], in Macrophages, Cells, Cultured (PMID 26358042)
- Bongkrekic Acid results in decreased mitochondrial ATP transmembrane transport, in RAW 264.7 Cells (PMID 26358042)
- Bongkrekic Acid results in decreased mitochondrial ATP transmembrane transport, in Macrophages, Cells, Cultured (PMID 26358042)
- Bongkrekic Acid inhibits the reaction [[1,4-anthraquinone analog co-treated with Calcium] affects mitochondrial calcium ion homeostasis], in Liver, Mitochondria (PMID 17912452)
- Bongkrekic Acid results in increased positive regulation of ERK1 and ERK2 cascade, in Neutrophils (PMID 34019862)
- ACOD1 protein promotes the reaction [Lipopolysaccharides inhibits the reaction [Bongkrekic Acid inhibits the reaction [Rotenone results in decreased positive regulation of mitochondrial membrane potential]]], in RAW 264.7 Cells (PMID 26358042)
- Bongkrekic Acid inhibits the reaction [Rotenone results in decreased positive regulation of mitochondrial membrane potential], in RAW 264.7 Cells (PMID 26358042)
- Bongkrekic Acid inhibits the reaction [Rotenone results in decreased positive regulation of mitochondrial membrane potential], in Macrophages, Cells, Cultured (PMID 26358042)
- Lipopolysaccharides inhibits the reaction [Bongkrekic Acid inhibits the reaction [Rotenone results in decreased positive regulation of mitochondrial membrane potential]], in RAW 264.7 Cells (PMID 26358042)
- Lipopolysaccharides inhibits the reaction [Bongkrekic Acid inhibits the reaction [Rotenone results in decreased positive regulation of mitochondrial membrane potential]], in Macrophages, Cells, Cultured (PMID 26358042)
- 4,4,',4'',4'''-(carbonylbis(imino-5,1,3-benzenetriylbis(carbonylimino)))tetrakis(benzene-1,3-disulfonate) inhibits the reaction [Bongkrekic Acid results in increased positive regulation of neutrophil degranulation], in Neutrophils (PMID 34019862)
- 4,4,',4'',4'''-(carbonylbis(imino-5,1,3-benzenetriylbis(carbonylimino)))tetrakis(benzene-1,3-disulfonate) inhibits the reaction [[Bongkrekic Acid results in increased positive regulation of neutrophil degranulation] which results in increased positive regulation of neutrophil mediated cytotoxicity], in Neutrophils (PMID 34019862)
- 4-(4-fluorophenyl)-2-(4-hydroxyphenyl)-5-(4-pyridyl)imidazole inhibits the reaction [Bongkrekic Acid results in increased positive regulation of neutrophil degranulation], in Neutrophils (PMID 34019862)
- 4-(4-fluorophenyl)-2-(4-hydroxyphenyl)-5-(4-pyridyl)imidazole inhibits the reaction [[Bongkrekic Acid results in increased positive regulation of neutrophil degranulation] which results in increased positive regulation of neutrophil mediated cytotoxicity], in Neutrophils (PMID 34019862)
- Bongkrekic Acid results in increased positive regulation of neutrophil degranulation, in Neutrophils (PMID 34019862)
- [Bongkrekic Acid results in increased positive regulation of neutrophil degranulation] which results in increased positive regulation of neutrophil mediated cytotoxicity, in Neutrophils (PMID 34019862)
- N-alpha-benzoyl-N5-(2-chloro-1-iminoethyl)-L-ornithine amide inhibits the reaction [Bongkrekic Acid results in increased positive regulation of neutrophil degranulation], in Neutrophils (PMID 34019862)
- N-alpha-benzoyl-N5-(2-chloro-1-iminoethyl)-L-ornithine amide inhibits the reaction [[Bongkrekic Acid results in increased positive regulation of neutrophil degranulation] which results in increased positive regulation of neutrophil mediated cytotoxicity], in Neutrophils (PMID 34019862)
- U 0126 inhibits the reaction [Bongkrekic Acid results in increased positive regulation of neutrophil degranulation], in Neutrophils (PMID 34019862)
- U 0126 inhibits the reaction [[Bongkrekic Acid results in increased positive regulation of neutrophil degranulation] which results in increased positive regulation of neutrophil mediated cytotoxicity], in Neutrophils (PMID 34019862)
- Bongkrekic Acid results in increased positive regulation of p38MAPK cascade, in Neutrophils (PMID 34019862)
- Bongkrekic Acid results in increased positive regulation of reactive oxygen species biosynthetic process, in Neutrophils (PMID 34019862)
- Bongkrekic Acid inhibits the reaction [Sulfasalazine results in increased response to oxidative stress], in Macrophages, Cell Line (PMID 12377949)
